Curated chemical-gene interactions, Comparative Toxicogenomics Database
Organism: Homo sapiens

The compound results in decreased activity of protein:
- DHFR (PMID 25418905)
- HSF1 (PMID 34170685)

Interactions in context:
- ABCC4 protein results in increased transport of the compound (PMID 17939016)
- the compound inhibits the reaction [Lipopolysaccharides results in increased secretion of IL10 protein] (PMID 16939481)

Compound: Ceftazidime (MeSH D002442)
